Curated chemical-gene interactions, Comparative Toxicogenomics Database
Organism: Homo sapiens

The compound results in decreased activity of protein:
- CYP1A2, CYP2C19, CYP2C9 (PMID 15333513)

The compound results in increased expression of mRNA:
- CYP2B6, CYP2C19 (PMID 15333513)
- CYP3A4 (PMID 16837568)

Interactions in context:
- the compound results in increased expression of and results in increased activity of CYP2B6 protein (PMID 15333513)
- the compound results in increased activity of and results in increased expression of CYP2C9 protein (PMID 19202563)
- the compound results in increased expression of and results in increased activity of CYP2C9 protein (PMID 15333513)
- the compound results in increased activity of and results in increased expression of CYP3A4 protein (PMID 19202563)

Compound: avasimibe (MeSH C423185)
